# Abequolixron
KEGG drug group DG03218

[Members]
D12298  Abequolixron (USAN/INN)
D12299  Abequolixron zinc (USAN)
